DNAJA3 (DnaJ heat shock protein family (Hsp40) member A3)
Homo sapiens, CollecTRI2

Regulator class: candidate transcription cofactor
Content: signed links from curated resources and from text mining of abstracts (ExTRI2); counts in brackets are statements of an increase or a decrease

Activated targets (5):
- APP (amyloid beta precursor protein): ExTRI2 (5 up, 0 down); PMID 31686372
- BACE1 (beta-secretase 1): ExTRI2 (2 up, 0 down); PMID 31686372
- BCL2 (BCL2 apoptosis regulator): ExTRI2; PMID 15879105
- HSPA9 (heat shock protein family A (Hsp70) member 9): ExTRI2; PMID 21811887
- STUB1 (STIP1 homology and U-box containing protein 1): ExTRI2; PMID 30443176

Repressed targets (9):
- AKT1 (AKT serine/threonine kinase 1): ExTRI2; PMID 19681071
- CD247 (CD247 molecule): ExTRI2; PMID 15879105
- CXCL8 (C-X-C motif chemokine ligand 8): ExTRI2 (0 up, 4 down); PMID 16204048
- EGFR (epidermal growth factor receptor): ExTRI2; PMID 19681071
- ERBB2 (erb-b2 receptor tyrosine kinase 2): ExTRI2 (0 up, 5 down); PMID 15520177, 21710689
- IKBKB (inhibitor of nuclear factor kappa B kinase subunit beta): ExTRI2 (0 up, 2 down); PMID 11927590
- LGALS7 (galectin 7): ExTRI2; PMID 30083263
- NFE2L2 (NFE2 like bZIP transcription factor 2): ExTRI2; PMID 33406664
- STAT5B (signal transducer and activator of transcription 5B): ExTRI2 (0 up, 3 down); PMID 21106534

Targets with no sign in the literature, given a negative sign by the database's default rules (2):
- POLG (DNA polymerase gamma, catalytic subunit): ExTRI2; PMID 16327803
- HSPA4 (heat shock protein family A (Hsp70) member 4): ExTRI2; PMID 15520177
